cis-4-(7-Hydroxtpyren-8-yl)-2-oxobut-3-enoate (cpd19537) in ModelSEED biochemistry

formula C20H11O4, charge -1, mass 316.0; SMILES O=C([O-])C(=O)/C=C\c1c(O)cc2ccc3cccc4ccc1c2c34; InChIKey XDSTVDYTLSEQEM-HJWRWDBZSA-M

KEGG C18271

Formed in:
- O2 + Benzo[a]pyrene-cis-7,8-dihydrodiol => 3 H+ + cis-4-(7-Hydroxtpyren-8-yl)-2-oxobut-3-enoate (rxn16044)
Consumed in:
- cis-4-(7-Hydroxtpyren-8-yl)-2-oxobut-3-enoate <=> 7,8-Dihydropyrene-8-carboxylate (rxn16064)